Reaction: ATP:1-amino-1-deoxy-scyllo-inositol 4-phosphotransferase
KEGG reaction R03384

## Equation
ATP + 1-Amino-1-deoxy-scyllo-inositol <=> ADP + 1-Amino-1-deoxy-scyllo-inositol 4-phosphate

## Compounds
- ATP (C00002, C10H16N5O13P3)
- ADP (C00008, C10H15N5O10P2)
- 1-Amino-1-deoxy-scyllo-inositol (C01214, C6H13NO5)
- 1-Amino-1-deoxy-scyllo-inositol 4-phosphate (C01283, C6H14NO8P)

## Substrate-product pairs
- ATP / ADP (RC00002)
- 1-Amino-1-deoxy-scyllo-inositol / 1-Amino-1-deoxy-scyllo-inositol 4-phosphate (RC00078)

## Pathways
- Streptomycin biosynthesis (map00521)
- Biosynthesis of secondary metabolites (map01110)

## Enzymes
- scyllo-inosamine 4-kinase (EC 2.7.1.65)

## Orthologs
- scyllo-inosamine 4-kinase (stsE, K04339)

## Cross-references
- RHEA: 18608
